Reaction: Acetate + 2-Hydroxy-2,4-pentadienoate <-> H2O + 2-Hydroxy-6-keto-2,4-heptadienoate (SABIO-RK)
Pathways: Degradation of aromatic compounds; Metabolic pathways; Microbial metabolism in diverse environments; Toluene degradation; Xylene degradation
KEGG Reaction: R05138